MNXR163664: germacra-1(10),4,11(13)-trien-12-al,[reduced NADPH---hemoprotein reductase]:oxygen oxidoreductase (12-hydroxylating)

Reaction: germacra-1(10),4,11(13)-trien-12-oate + [Oxidized NADPH---hemoprotein reductase] + H2O = germacra-1(10),4,11(13)-trien-12-al + [Reduced NADPH---hemoprotein reductase] + O2
Not balanced or not checked.
EC numbers: 1.14.14.95 (germacrene A hydroxylase)

The same reaction in each source database:
- KEGG R12130 (germacra-1(10),4,11(13)-trien-12-al,[reduced NADPH---hemoprotein reductase]:oxygen oxidoreductase (12-hydroxylating)): Germacra-1(10),4,11(13)-trien-12-al + [Reduced NADPH---hemoprotein reductase] + Oxygen <=> Germacrene A acid + [Oxidized NADPH---hemoprotein reductase] + H2O
